Equation: glycine betaine + NADH + O2 + H(+) = N,N-dimethylglycine + formaldehyde + NAD(+) + H2O
Participants:
- glycine betaine: CHEBI:17750; formula C5H11NO2, charge 0; SMILES C[N+](C)(C)CC(=O)[O-]
- NADH [NADH(2−)]: CHEBI:57945; formula C21H27N7O14P2, charge -2; SMILES NC(=O)C1=CN([C@@H]2O[C@H](COP(=O)([O-])OP(=O)([O-])OC[C@H]3O[C@@H](n4cnc5c(N)ncnc54)[C@H](O)[C@@H]3O)[C@@H](O)[C@H]2O)C=CC1
- O2 [dioxygen]: CHEBI:15379; formula O2, charge 0; SMILES O=O
- H(+) [hydron]: CHEBI:15378; formula H, charge 1; SMILES [H+]
- N,N-dimethylglycine [N,N-dimethylglycine zwitterion]: CHEBI:58251; formula C4H9NO2, charge 0; SMILES C[NH+](C)CC(=O)[O-]
- formaldehyde: CHEBI:16842; formula CH2O, charge 0; SMILES C=O
- NAD(+) [NAD(1−)]: CHEBI:57540; formula C21H26N7O14P2, charge -1; SMILES NC(=O)c1ccc[n+]([C@@H]2O[C@H](COP(=O)([O-])OP(=O)([O-])OC[C@H]3O[C@@H](n4cnc5c(N)ncnc54)[C@H](O)[C@@H]3O)[C@@H](O)[C@H]2O)c1
- H2O [water]: CHEBI:15377; formula H2O, charge 0; SMILES O
Reaction SMILES (left to right): C[N+](C)(C)CC(=O)[O-].NC(=O)C1=CN([C@@H]2O[C@H](COP(=O)([O-])OP(=O)([O-])OC[C@H]3O[C@@H](N4C=NC5=C4N=CN=C5N)[C@H](O)[C@@H]3O)[C@@H](O)[C@H]2O)C=CC1.O=O.[H+]>>C[NH+](C)CC(=O)[O-].[H]C([H])=O.NC(=O)C1=CC=C[N+]([C@@H]2O[C@H](COP(=O)([O-])OP(=O)([O-])OC[C@H]3O[C@@H](N4C=NC5=C4N=CN=C5N)[C@H](O)[C@@H]3O)[C@@H](O)[C@H]2O)=C1.[H]O[H]
Status: approved, chemically balanced.

Enzymes curated in Swiss-Prot (6 proteins, 3 organisms):
- Chromohalobacter israelensis (strain ATCC BAA-138 / DSM 3043 / CIP 106854 / NCIMB 13768 / 1H11) (Chromohalobacter salexigens): bmoB (Q1QYU6; physiological direction left-to-right; experimental; PMID:29703733); bmoA (Q1QYU7; physiological direction left-to-right; experimental; PMID:29703733)
- Pseudomonas aeruginosa (strain ATCC 15692 / DSM 22644 / CIP 104116 / JCM 14847 / LMG 12228 / 1C / PRS 101 / PAO1): gbcB (Q9HTF3; physiological direction left-to-right; by similarity); gbcA (Q9HTF4; physiological direction left-to-right; by similarity)
- Pseudomonas aeruginosa (strain UCBPP-PA14): gbcA (A0A0H2ZIF3; physiological direction left-to-right; by similarity); gbcB (A0A0H2ZJB2; physiological direction left-to-right; by similarity)

Literature: PMID:17951379, PMID:29703733, PMID:23524610

Enzyme classification: EC 1.14.13.251, glycine betaine monooxygenase
Cross-references: MetaCyc RXN-22705
Rhea entry RHEA:45700.
